A biochemical reaction

Equation
Putrescine + Pyruvate <=> 4-Aminobutyraldehyde + L-Alanine

Compounds
- Pyruvate (C00022, C3H4O3)
- L-Alanine (C00041, C3H7NO2)
- Putrescine (C00134, C4H12N2)
- 4-Aminobutyraldehyde (C00555, C4H9NO)

Substrate-product pairs
- Pyruvate / L-Alanine (RC00008)
- Putrescine / 4-Aminobutyraldehyde (RC00062)

Pathways
- Arginine and proline metabolism (map00330)
- Metabolic pathways (map01100)

The reaction described above: putrescine:pyruvate aminotransferase
KEGG reaction R08714

Enzymes
- putrescine---pyruvate transaminase (EC 2.6.1.113)
- (EC 2.6.1.-)

Orthologs
- putrescine---pyruvate transaminase (spuC, K12256)

Cross-references
- RHEA: 30710
